# HJV mutation
KEGG variant 148738v1, Homo sapiens
Type: Loss of function
Gene: HJV  hemojuvelin BMP co-receptor

Variations:
- mutations; OmimVar: 608374

Networks:
- TGFB signaling (nt06507)

Diseases:
- Hemochromatosis (H00211)

References:
- Pantopoulos K. Inherited Disorders of Iron Overload. Front Nutr 5:103 (2018) doi:10.3389/fnut.2018.00103
